# Cxcr2-Nherf1-Plcb2 complex
Organism: Mus musculus
Source: CORUM 5.0

Subunits:
- Cxcr2
- Nherf1
- Plcb2